CCDC9B (Homo sapiens): relations recorded in Comparative Toxicogenomics Database
Pathway Commons computed the links between genes from records about chemicals. Many just mean that two genes share a chemical or a treatment in the cited papers.

CCDC9B has its expression controlled by TGFB1 [PMID 30165855].
CCDC9B is affected by 17beta-estradiol [PMID 30165855]; 2,3,7,8-tetrachlorodibenzodioxine [PMID 20106945, 21802500, 26238291]; FR900359 [PMID 37730182]; S-(1,2-dichlorovinyl)-L-cysteine [PMID 35811015]; benzo[a]pyrene [PMID 20106945, 22316170, 26238291]; benzo[a]pyrene diol epoxide I [PMID 26238291]; bis(2-chloroethyl) sulfide [PMID 25102026]; bisphenol A [PMID 25047013]; calcitriol [PMID 26485663]; cisplatin [PMID 27392435]; copper(II) sulfate [PMID 19549813]; crotonaldehyde [PMID 20471460]; cyclosporin A [PMID 20106945, 25562108, 27989131]; dimethylarsinous acid [PMID 23487506]; folic acid [PMID 21867686]; lipopolysaccharide [PMID 35811015]; paracetamol [PMID 29067470, 33387578]; sunitinib [PMID 31533062]; temozolomide [PMID 31758290]; urethane [PMID 28818685]; valproic acid [PMID 29154799].